MNXR103250: Phosphatidylserine flippase

Reaction: H(+) (MNXM1) [side 1] + ADP (MNXM40333) [side 1] + Phosphatidylserine (MNXM732666) [side 2] + phosphate (MNXM9) [side 1] = ATP (MNXM3) [side 1] + Phosphatidylserine (MNXM732666) [side 1] + H2O (WATER) [side 1]
Mass and charge balanced. Transport between compartments.
Compounds:
- H(+) (MNXM1; mnx:PROTON), H, charge 1, SMILES [H+]
- ADP (MNXM40333; chebi:456216), C10H12N5O10P2, charge -3, SMILES NC1=NC=NC2=C1N=CN2[C@@H]1O[C@H](COP(=O)([O-])OP(=O)([O-])[O-])[C@@H](O)[C@H]1O
- Phosphatidylserine (MNXM732666; biggM:ps_cho), C8H11NO10P*2, charge -1, SMILES [*]C(=O)OCC(COP(=O)([O-])OC[C@H](N)C(=O)O)OC([*])=O
- phosphate (MNXM9; chebi:43474), HO4P, charge -2, SMILES [H]OP(=O)([O-])[O-]
- ATP (MNXM3; chebi:30616), C10H12N5O13P3, charge -4, SMILES NC1=NC=NC2=C1N=CN2[C@@H]1O[C@H](COP(=O)([O-])OP(=O)([O-])OP(=O)([O-])[O-])[C@@H](O)[C@H]1O
- H2O (WATER; mnx:WATER), H2O, charge 0, SMILES [H]O[H]

The same reaction in each source database:
- BiGG PSFLIPm_cho (Phosphatidylserine flippase): ADP C10H12N5O10P2 [cytosol] + H+ [cytosol] + Phosphate [cytosol] + Phosphatidylserine [mitochondrion] = ATP C10H12N5O13P3 [cytosol] + H2O H2O [cytosol] + Phosphatidylserine [cytosol]
